Olfr1449 (MGI:MGI:3031283)
Organism: Mus musculus
Type: Gene Ontology causal activity model

Annotated activities:
- Or5b24 acts causally upstream of or within G protein-coupled receptor signaling pathway [sequence alignment: PMID 14611657]
- Or5b24 acts causally upstream of or within sensory perception of smell [sequence alignment: PMID 14611657]
- Or5b24 has olfactory receptor activity [sequence alignment: PMID 14611657]
Other statements:
- Or5b24 (located in membrane) [sequence alignment: PMID 14611657]